Reaction: NAD+ + Erythritol <-> Unknown + NADH + H+ (SABIO-RK)

Ovis aries: L-iditol 2-dehydrogenase (EC 1.1.1.14), SORD (P07846). Source: Reversible inhibition of sheep liver sorbitol dehydrogenase by thiol compounds (PMID 8898899).
  Erythritol + NAD+ => NADH + H+ + Unknown; tissue liver; rate law Substituted-enzyme mechanism; pH 7.4, 23.5 °C; concentration(NAD+) 0.00094 M, Km(Erythritol) 0.16 M, Vmax 1 s^-1, Vmax/Km(Erythritol) 6.3 M^-1 s^-1
  NAD+ + Erythritol => Unknown + NADH + H+; tissue liver; rate law Substituted-enzyme mechanism; pH 9.9, 23.5 °C; Km(Erythritol) 0.108 M, Vmax/Km(Erythritol) 56 M^-1 s^-1, Vmax 6 s^-1, concentration(NAD+) 0.00094 M